Tbx15 (MGI:MGI:1277234)
Organism: Mus musculus
Type: Gene Ontology causal activity model

Annotated activities:
- Tbx15 acts causally upstream of or within embryonic skeletal system morphogenesis [mutant phenotype: PMID 15728667]
- Tbx15 acts causally upstream of or within embryonic cranial skeleton morphogenesis [mutant phenotype: PMID 15728667]
- Tbx15 has protein binding; input Tbx18 [physical interaction: PMID 17584735]